Relations of Homo sapiens OR7E24 in Comparative Toxicogenomics Database, through Pathway Commons

OR7E24 is affected by Arsenic [PMID 25304211]; aflatoxin B1 [PMID 27153756]; all-trans-retinoic acid [PMID 23724009].